16-ketoestrone
Mus musculus, Comparative Toxicogenomics Database, MeSH C002591

Interactions in context:
- AKR1C20 protein results in increased metabolism of 16-ketoestrone (PMID 16508162)
